A KEGG ortholog group

Functional classification:
KEGG Orthology (KO) > Not Included in Pathway or Brite > Unclassified: genetic information processing > Viral proteins

The ortholog described above: Chloriridovirus ribonuclease III
KEGG ortholog K27506
